Drug: Mocravimod (USAN/INN)
KEGG drug D12771

## Properties
- Formula: C24H26ClNO3S
- Exact mass: 443.1322
- Mol weight: 443.99

## Efficacy
- Immunomodulator, Sphingosine 1-phosphate receptor agonist

## Targets
- S1PR1

## Pathways of the targets
- FoxO signaling pathway (hsa04068)
- Sphingolipid signaling pathway (hsa04071)
- Neuroactive ligand-receptor interaction (hsa04080)
- Efferocytosis (hsa04148)

## Classification
- Target-based classification of drugs > G Protein-coupled receptors > Rhodopsin family > Sphingolipid > S1PR1

## Comment
- For use in combination with allogeneic hematopoeitic cell transplantation as postremission therapy for hematological malignancies
- Chemical structure group: DG03288

## Cross-references
- CAS: 509092-16-4
- PubChem: 497621184
